# PsrA regulon

Organism: Pseudomonas mendocina ymp
Source: RegPrecise 3
Regulator type: Transcription factor
Regulation mode: repressor
Size: 11 genes in 8 operons
Method: comparative genomics reconstruction; positions are relative to the first gene's start codon

Regulated operons:
Operon etfB-etfA
  Site: ATACAAACGTTTGTTTGAAT at -221 (score 5.6)
  etfB (Pmen_2707): Electron transfer flavoprotein, beta subunit
  etfA (Pmen_2706): Electron transfer flavoprotein, alpha subunit
Operon rpoS
  Site: CCTCAAACGGTAGTTTGAAT at -424 (score 4.8)
  rpoS (Pmen_3020): RNA polymerase sigma factor RpoS
Operon etfD
  Site: ATTCAAACAAACGTTTGTAT at -123 (score 5.9)
  etfD (Pmen_2708): Electron transfer flavoprotein-ubiquinone oxidoreductase (EC 1.5.5.1)
Operon Pmen_2531-scp
  Site: ATTCAAACAAGCGTATGTTT at -89 (score 5.7)
  Pmen_2531: Phosphoglycerate mutase family protein
  scp (Pmen_2532): Sterol-binding domain protein
Operon algQ
  Site: GATTAAACGCTCGTATGAAA at -269 (score 5.2)
  algQ (Pmen_0285): Regulator of RNA polymerase sigma(70) subunit, Rsd/AlgQ
Operon acdH1
  Site: TTTCAAACGCCTGTTTGATT at -125 (score 5.9)
  acdH1 (Pmen_4081): probable acyl-CoA dehydrogenase
Operon fadB-fadA
  Site: AATCAAACGGGCGTATGAAT at -178 (score 5.7)
  fadB (Pmen_1580): Enoyl-CoA hydratase (EC 4.2.1.17)
  fadA (Pmen_1581): 3-ketoacyl-CoA thiolase (EC 2.3.1.16)
Operon psrA
  Sites: GCTGAAACGTATGTTTCAAA at -44 (score 5); TTTCAAACAAGTGTTTGTCA at -31 (score 5.8)
  psrA (Pmen_1588): Predicted transcriptional regulator for fatty acid degradation PsrA, TetR family

Biological process: Fatty acid degradation
Effector: Oleate
Regulator family: TetR
Regulator locus tag: Pmen_1588
Regulog: PsrA - Pseudomonadaceae
